(2,2,3-trimethyl-5-oxocyclopent-3-enyl)acetyl-CoA 1,5-monooxygenase
Rhea reaction RHEA:33015

Enzyme classification: EC 1.14.13.160, (2,2,3-trimethyl-5-oxocyclopent-3-enyl)acetyl-CoA 1,5-monooxygenase
Equation: [(1R)-2,2,3-trimethyl-5-oxocyclopent-3-enyl]acetyl-CoA + NADPH + O2 + H(+) = [(2R)-3,3,4-trimethyl-6-oxo-3,6-dihydro-1H-pyran-2-yl]acetyl-CoA + NADP(+) + H2O
Left side:
- [(1R)-2,2,3-trimethyl-5-oxocyclopent-3-enyl]acetyl-CoA [[(1R)-2,2,3-trimethyl-5-oxocyclopent-3-enyl]acetyl-CoA(4−)]: CHEBI:64784; formula C31H44N7O18P3S, charge -4; SMILES CC1=CC(=O)[C@H](CC(=O)SCCNC(=O)CCNC(=O)[C@H](O)C(C)(C)COP(=O)([O-])OP(=O)([O-])OC[C@H]2O[C@@H](n3cnc4c(N)ncnc43)[C@H](O)[C@@H]2OP(=O)([O-])[O-])C1(C)C
- NADPH [NADPH(4−)]: CHEBI:57783; formula C21H26N7O17P3, charge -4; SMILES NC(=O)C1=CN([C@@H]2O[C@H](COP(=O)([O-])OP(=O)([O-])OC[C@H]3O[C@@H](n4cnc5c(N)ncnc54)[C@H](OP(=O)([O-])[O-])[C@@H]3O)[C@@H](O)[C@H]2O)C=CC1
- O2 [dioxygen]: CHEBI:15379; formula O2, charge 0; SMILES O=O
- H(+) [hydron]: CHEBI:15378; formula H, charge 1; SMILES [H+]
Right side:
- [(2R)-3,3,4-trimethyl-6-oxo-3,6-dihydro-1H-pyran-2-yl]acetyl-CoA [[(2R)-3,3,4-trimethyl-6-oxo-3,6-dihydro-1H-pyran-2-yl]acetyl-CoA(4−)]: CHEBI:64785; formula C31H44N7O19P3S, charge -4; SMILES CC1=CC(=O)O[C@H](CC(=O)SCCNC(=O)CCNC(=O)[C@H](O)C(C)(C)COP(=O)([O-])OP(=O)([O-])OC[C@H]2O[C@@H](n3cnc4c(N)ncnc43)[C@H](O)[C@@H]2OP(=O)([O-])[O-])C1(C)C
- NADP(+) [NADP(3−)]: CHEBI:58349; formula C21H25N7O17P3, charge -3; SMILES NC(=O)c1ccc[n+]([C@@H]2O[C@H](COP(=O)([O-])OP(=O)([O-])OC[C@H]3O[C@@H](n4cnc5c(N)ncnc54)[C@H](OP(=O)([O-])[O-])[C@@H]3O)[C@@H](O)[C@H]2O)c1
- H2O [water]: CHEBI:15377; formula H2O, charge 0; SMILES O
Reaction SMILES (left to right): CC1=CC(=O)[C@H](CC(=O)SCCNC(=O)CCNC(=O)[C@H](O)C(C)(C)COP(=O)([O-])OP(=O)([O-])OC[C@H]2O[C@@H](N3C=NC4=C3N=CN=C4N)[C@H](O)[C@@H]2OP(=O)([O-])[O-])C1(C)C.NC(=O)C1=CN([C@@H]2O[C@H](COP(=O)([O-])OP(=O)([O-])OC[C@H]3O[C@@H](N4C=NC5=C4N=CN=C5N)[C@H](OP(=O)([O-])[O-])[C@@H]3O)[C@@H](O)[C@H]2O)C=CC1.O=O.[H+]>>CC1=CC(=O)O[C@H](CC(=O)SCCNC(=O)CCNC(=O)[C@H](O)C(C)(C)COP(=O)([O-])OP(=O)([O-])OC[C@H]2O[C@@H](N3C=NC4=C3N=CN=C4N)[C@H](O)[C@@H]2OP(=O)([O-])[O-])C1(C)C.NC(=O)C1=CC=C[N+]([C@@H]2O[C@H](COP(=O)([O-])OP(=O)([O-])OC[C@H]3O[C@@H](N4C=NC5=C4N=CN=C5N)[C@H](OP(=O)([O-])[O-])[C@@H]3O)[C@@H](O)[C@H]2O)=C1.[H]O[H]
Status: approved, chemically balanced.
Cross-references: MetaCyc R546-RXN; KEGG R10044

Enzymes curated in Swiss-Prot (1 proteins, 1 organisms):
- Pseudomonas putida (Arthrobacter siderocapsulatus): otemo, 2-oxo-Delta(3)-4,5,5-trimethylcyclopentenylacetyl-CoA monooxygenase (H3JQW0; experimental; PMID:22286514, PMID:6848481)

Literature: PMID:6848481, PMID:22267661, PMID:22286514
